Pathway figure: The synergistic mechanism by which natural flavonoids and MSCs treat inflammatory diseases through Nrf2 signaling pathway activation
Paper: Activation of Nrf2 with natural flavonoids and mesenchymal stromal/stem cells: mechanisms and therapeutic potential for inflammatory diseases. Fengqing Shang, et al. Stem Cell Res Ther. 2026;17(NA). PMC13037278, F4
Text mining of the figure suggests these Homo sapiens genes: MSC, BAX, NQO1, SIRT1, SLC7A11, SLC3A2, BDNF

Caption: Schematic illustration of the synergistic mechanism by which natural flavonoids and MSCs treat inflammatory diseases through Nrf2 signaling pathway activation. This diagram summarizes how natural flavonoids enhance the therapeutic efficacy of MSCs by improving their survival, homing capacity, and resistance to oxidative stress and inflammation. Key signaling molecules involved include those associated with autophagy (p62), cellular senescence (p53, p21), ferroptosis (SLC7A11, SLC3A2), apoptosis (Bax, Caspase-3), and antioxidant response (HO-1, SOD, NQO-1, GPx), as well as factors related to inflammation and senescence. This combined treatment ameliorates pathological and functional changes in various inflammatory disease models, including cisplatin-induced nephrotoxicity, aging, diabetic osteoporosis (DOP) and postmenopausal osteoporosis (PMO). ↑indicates increase; ↓indicates decrease
